(GlcNAc)3(Man)3(Asn)1 (cpd21511) in ModelSEED biochemistry

KEGG G00014

Formed in:
- 2 H2O + (GlcNAc)3(Man)5(Asn)1 <=> 2 D-Mannose + (GlcNAc)3(Man)3(Asn)1 (rxn31493)
Consumed in:
- UDP-N-acetylglucosamine + (GlcNAc)3(Man)3(Asn)1 <=> UDP + (GlcNAc)4(Man)3(Asn)1 (rxn39575)
- GDP-L-fucose + (GlcNAc)3(Man)3(Asn)1 <=> GDP + (GlcNAc)3(LFuc)1(Man)3(Asn)1 (rxn39950)